Pathway figure: Ten Strategies of Interferon Evasion by Viruses
Paper: Ten Strategies of Interferon Evasion by Viruses. Adolfo García-Sastre. Cell Host Microbe. ;22(2):176-184. PMC5576560, F2
Text mining of the figure suggests these Homo sapiens genes: IFNAR2, IFNAR1, TAM, TYK2, STAT2, STAT1, PEPD, IRF9, LZTR1, RNASEL

Caption: IFN signaling pathway is shown with green arrows. Virus antagonistic pathways are represented by black lines and arrows. Numbers indicate the specific strategy described in the text.
